Lztfl1: innate immunity interactions
Curated in InnateDB. Organism: Mus musculus.

Rel interacts with Lztfl1 (physical association; Lztfl1 dna). chromatin immunoprecipitation assays, macrophage, bone marrow, PMID 19270711